# YEATS4 (YEATS domain containing 4)

Organism: Homo sapiens
Source: OmniPath curated transcription factor targets

Targets, with the resources that list them (1):
- TP53 (tumor protein p53): TRRUST; PMID 18214854
